EC 2.8.2.35: dermatan 4-sulfotransferase (BRENDA)
MetaCyc pathways: dermatan sulfate biosynthesis

Tiedemann, K.; Olander, B.; Eklund, E.; Todorova, L.; Bengtsson, M.; Maccarana, M.; Westergren-Thorsson, G.; Malmstroem, A. Regulation of the chondroitin/dermatan fine structure by transforming growth factor-b1 through effects on polymer-modifying enzymes (2005), Glycobiology, 15, 1277-1285.
Organisms: Homo sapiens
Protein: CHST14 (Q8NCH0)
Source tissue: HFL-1 cell (no change in activity in dermatan 4-O sulfotransferase is observed, and only a minor decrease in dermatan 4-O-sulfotransferase-1 (D4ST-1) mRNA is observed after treatment with with transforming growth factor-beta (TGF-beta))

Mitsunaga, C.; Mikami, T.; Mizumoto, S.; Fukuda, J.; Sugahara, K. Chondroitin sulfate/dermatan sulfate hybrid chains in the development of cerebellum. Spatiotemporal regulation of the expression of critical disulfated disaccharides by specific sulfotransferases (2006), J. Biol. Chem., 281, 18942-18952.
Organisms: Mus musculus
Protein: Chst14 (Q80V53)
Source tissue: brain (the expression of D4ST-1 is restricted in the developing cerebellum and culminates at postnatal day 14)
Names used: D4ST-1

Dündar, M.; Müller, T.; Zhang, Q.; Pan, J.; Steinmann, B.; Vodopiutz, J.; Gruber, R.; Sonoda, T.; Krabichler, B.; Utermann, G.; Baenziger, J.U.; Zhang, L.; Janecke, A.R. Loss of dermatan-4-sulfotransferase 1 function results in adducted thumb-clubfoot syndrome (2009), Am. J. Hum. Genet., 85, 873-882.
Organisms: Homo sapiens
Protein: CHST14 (Q8NCH0)
Function: malfunction (adducted thumb-clubfoot syndrome is genetically homogeneous and is caused by loss-of-function mutations in CHST14 leading to a deficiency of sulfated dermatan in affected tissues)
Names used: CHST14; CHST14 protein; dermatan-4-sulfotransferase 1

Pacheco, B.; Maccarana, M.; Malmström, A. Dermatan 4-O-sulfotransferase 1 is pivotal in the formation of iduronic acid blocks in dermatan sulfate (2009), Glycobiology, 19, 1197-1203.
Organisms: Homo sapiens
Protein: CHST14 (Q8NCH0)
Natural substrates and products: 3'-phospho-5'-adenylyl sulfate + [dermatan]-N-acetylgalactosamine -> adenosine 3'-5'-bisphosphate + [dermatan]-4-O-sulfo-N-acetylgalactosamine
Substrates and products: 3'-phospho-5'-adenylyl sulfate + [dermatan]-N-acetylgalactosamine -> adenosine 3'-5'-bisphosphate + [dermatan]-4-O-sulfo-N-acetylgalactosamine (dermatan 4-O-sulfotransferase 1 is pivotal in the formation of iduronic acid blocks in dermatan sulfate)
Function: physiological function (D4ST-1 is indispensable in the formation of the important functional domains composed of alternating iduronic acid and 4-O-sulfated N-acetylgalactosamine residues (named 4-O-sulfated iduronic acid blocks) in dermatan sulfate and cannot be compensated by other 4-O-sulfotransferases)
Expression: down-regulated (downregulation of D4ST-1 in primary human lung fibroblasts leads to a drastic specific reduction of iduronic acid blocks. No change of epimerase activity is found, indicating that the influence of D4ST-1 on epimerization is not due to an altered expression level of the DS-epimerases. Analysis of the dermatan sulfate chains shows that D4ST-1 is essential for the biosynthesis of the disulfated structure iduronic acid-2-O-sulfate-N-acetylgalactosamine-4-O-sulfate, thus confirmed to be strictly connected with the iduronic acid blocks. Also the biologically important residue hexuronic acid-N-acetylgalactosamine-4,6-O-disulfate considerably decreases after D4ST-1 downregulation)
Source tissue: lung fibroblast (primary)
pH optimum: 6.8 (assay at)
Temperature optimum: 37 °C (assay at)
Names used: dermatan 4-O-sulfotransferase 1

Evers, M.R.; Xia, G.; Kang, H.G.; Schachner, M.; Baenziger, J.U. Molecular cloning and characterization of a dermatan-specific N-acetylgalactosamine 4-O-sulfotransferase (2001), J. Biol. Chem., 276, 36344-36353.
Organisms: Homo sapiens
Protein: CHST14 (Q8NCH0)
Natural substrates and products: 3'-phospho-5'-adenylyl sulfate + [dermatan]-N-acetylgalactosamine -> adenosine 3'-5'-bisphosphate + [dermatan]-4-O-sulfo-N-acetylgalactosamine
Substrates and products: 3'-phospho-5'-adenylyl sulfate + [dermatan]-N-acetylgalactosamine -> adenosine 3'-5'-bisphosphate + [dermatan]-4-O-sulfo-N-acetylgalactosamine (desulfated dermatan sulfate from porcine intestine. The sulfation takes place at the 4-position of N-acetylgalactosamine residues of dermatan. D4ST-1 transfers sulfate to the C-4 hydroxyl of (1,4)-linked GalNAc that is substituted with an alpha-linked iduronic acid at the C-3 hydroxyl. D4ST-1 shows a strong preference in vitro for sulfate transfer to IdoUAalpha(1,3)GalNAcbeta(1,4) that is flanked by GlcUAbeta(1,3)GalNAcbeta(1,4) as compared with IdoUAalpha(1,3)GalNAcbeta(1,4) flanked by IdoUAalpha1,3GalNAcbeta1,4. The specificity of D4ST-1 when assayed in vitro suggests that the addition of sulfate to GalNAc occurs immediately after epimerization of GlcUA to IdoUA. While D4ST-1 is able to transfer sulfate to both dermatan and chondroitin, the rate of transfer is nearly 10fold greater to dermatan than to chondroitin when the same substrate concentrations are used. D4ST-1 only displays a significant transfer of sulfate to chondroitin at relatively high substrate concentrations, raising the possibility that the chondroitin is contaminated with small amounts of dermatan and/or that occasional iduronic acid residues are present in the chondroitin and utilized by the D4ST-1)
Source tissue: heart; kidney (low levels); liver; lung (fetal, most highly expressed); pancreas; pituitary gland (most highly expressed); placenta (most highly expressed); skeletal muscle (low levels); SW-480 cell (most highly expressed); thyroid (most highly expressed); uterus (most highly expressed)
pH optimum: 6.8 (assay at)
Temperature optimum: 37 °C (assay at)
Names used: D4ST-1; dermatan-4-sulfotransferase 1; dermatan-4-sulfotransferase-1; dermatan-specific N-acetylgalactosamine 4-O-sulfotransferase

Tetsukawa, A.; Nakamura, J.; Fujiwara, S. Identification of chondroitin/dermatan sulfotransferases in the protochordate, Ciona intestinalis (2010), Comp. Biochem. Physiol. B, 157, 205-212.
Organisms: Ciona intestinalis
Names used: D4ST; dermatan 4-O-sulfotransferase

Bian, S.; Akyuez, N.; Bernreuther, C.; Loers, G.; Laczynska, E.; Jakovcevski, I.; Schachner, M. Dermatan sulfotransferase Chst14/D4st1, but not chondroitin sulfotransferase Chst11/C4st1, regulates proliferation and neurogenesis of neural progenitor cells (2011), J. Cell Sci., 124, 4051-4063.
Organisms: Mus musculus
Function: malfunction (enzyme deficiency results in impaired neuronal differentiation and diminished neural stem cell proliferation both in vitro and in vivo, associated with an upregulation of the expression of epidermal growth factor receptor and fibroblast growth factor receptor 1and changes in distinct subpopulations of radial glial cells)
Source tissue: brain; neural stem cell
Names used: Chst14/D4st1; dermatan 4-O-sulfotransferase-1

Zhang, L.; Mueller, T.; Baenziger, J.U.; Janecke, A.R. Congenital disorders of glycosylation with emphasis on loss of dermatan-4-sulfotransferase (2010), Prog. Mol. Biol. Transl. Sci., 93, 289-307.
Organisms: Homo sapiens
Natural substrates and products: the enzyme catalyzes the 4-O-sulfation of N-acetylgalactosamine in the repeating iduronic acid-alpha-1,3-N-acetylgalactosamine disaccharide sequence to form dermatan sulfate
Function: malfunction (adducted thumb-clubfoot syndrome is caused by homozygous nonsense and missense mutations in CHST14 which encodes N-acetylgalactosamine 4-O-sulfotransferase 1 leading to congenital malformations, contractures of thumbs and feet, and a typical facial appearance)
Names used: CHST14; D4ST1; dermatan-4-sulfotransferase; N-acetylgalactosamine 4-O-sulfotransferase 1

Rost, S.; Akyuez, N.; Martinovic, T.; Huckhagel, T.; Jakovcevski, I.; Schachner, M. Germline ablation of dermatan-4O-sulfotransferase1 reduces regeneration after mouse spinal cord injury (2016), Neuroscience, 312, 74-85.
Organisms: Mus musculus
Natural substrates and products: 3'-phospho-5'-adenylyl sulfate + [dermatan]-N-acetyl-D-galactosamine -> adenosine 3',5'-bisphosphate + [dermatan]-4-O-sulfo-N-acetyl-D-galactosamine
Function: malfunction (germline ablation of dermatan-4O-sulfotransferase1 reduces regeneration after mouse spinal cord injury)
Names used: carbohydrate sulfotransferase 14; CHST14; dermatan-4O-sulfotransferase1

Habicher, J.; Haitina, T.; Eriksson, I.; Holmborn, K.; Dierker, T.; Ahlberg, P.; Ledin, J. Chondroitin/dermatan sulfate modification enzymes in zebrafish development (2015), PLoS ONE, 10, e0121957.
Organisms: Danio rerio
Protein: chst14 (Q805E5)
Natural substrates and products: 3'-phospho-5'-adenylyl sulfate + [dermatan]-N-acetyl-D-galactosamine -> adenosine 3',5'-bisphosphate + [dermatan]-4-O-sulfo-N-acetyl-D-galactosamine
Source tissue: brain (midbrain-hindbrain boundary); cartilage; embryo; head; notochord; pectoral fin; pharyngeal arch cartilage
Names used: CHST14; D4ST-1; dermatan 4-O-sulfotransferase

Tykesson, E.; Hassinen, A.; Zielinska, K.; Thelin, M.A.; Frati, G.; Ellervik, U.; Westergren-Thorsson, G.; Malmstroem, A.; Kellokumpu, S.; Maccarana, M. Dermatan sulfate epimerase 1 and dermatan 4-O-sulfotransferase 1 form complexes that generate long epimerized 4-O-sulfated blocks (2018), J. Biol. Chem., 293, 13725-13735 .
Organisms: Homo sapiens
Protein: CHST14 (Q8NCH0)
Natural substrates and products: 3'-phospho-5'-adenylyl sulfate + [dermatan]-N-acetyl-D-galactosamine -> adenosine 3',5'-bisphosphate + [dermatan]-4-O-sulfo-N-acetyl-D-galactosamine; dermatan sulfate epimerase 1 and dermatan 4-O-sulfotransferase 1 form complexes that generate long epimerized 4-O-sulfated blocks
Function: metabolism (During the biosynthesis of chondroitin/dermatan sulfate (CS/DS), a variable fraction of glucuronic acid is converted to iduronic acid through the activities of two epimerases, dermatan sulfate epimerases 1 (DS-epi1) and 2 (DS-epi2). Without association with other enzymes, DS-epi1 activity produces structures that have only a few adjacent iduronic acid units. In vivo, concomitant with epimerization, dermatan 4-O-sulfotransferase 1 (D4ST1) sulfates the GalNAc adjacent to iduronic acid. This sulfation facilitates DSepi1 activity and enables the formation of long blocks of sulfated iduronic acid-containing domains, which can be major components of CS/DS. Concerted action of DS-epi1 and D4ST1. D4ST1 directly interacts with DS-epi1, but not with DS-epi2. The iduronic acid-forming enzymes operate in complexes, similar to other enzymes active in glycosaminoglycan biosynthesis. siRNA-mediated reduction of DS-epi2 in MCF 10a cells results in a marked reduction of the two epimerases and IdoA biosynthesis)
Localisation: Golgi apparatus (co-localization with dermatan sulfate epimerase 1 (DS-epi1))
Cloning: gene D4ST1, quantitative RT-PCR enzyme expression analysis, overexpression of enzyme D4ST1 in COS-7 cells, co-expression with dermatan sulfate epimerases DS-epi1 and DS-epi2
Names used: D4ST1; dermatan 4-O-sulfotransferase 1